IGSF21 (immunoglobin superfamily, member 21)
Signalling relations curated in SPIKE. Organism: Homo sapiens.

- Interacts with: GIPC2 (Y2H) [PMID 16169070]; SERPINB9 (Y2H) [PMID 16169070, 17145710]; ALDH2 (Y2H) [PMID 16169070, 17145710]; RPP14 (Y2H) [PMID 16169070, 17145710]; PSMD11 (Y2H) [PMID 16169070, 17145710]; DGKD (Y2H) [PMID 16169070, 17145710]; GSTM4 (Y2H) [PMID 16169070, 17145710]; BCR (Y2H) [PMID 17145710]; MAD2L1BP (Y2H) [PMID 16169070, 17145710]; ETHE1 (Y2H) [PMID 16169070, 17145710]; S100A8 (Y2H) [PMID 16169070, 17145710]; ANXA3 (Y2H) [PMID 16169070, 17145710]; PRMT1 (Y2H) [PMID 16169070, 17145710]; UBE2V2 (Y2H) [PMID 16169070, 17145710]; EPB41L3 (Y2H) [PMID 16169070, 17145710]; HSPB1 (Y2H) [PMID 16169070, 17145710]; CRCT1 (Y2H) [PMID 16169070]; ERH (Y2H) [PMID 16169070, 17145710]; BTBD2 (Y2H) [PMID 16169070, 17145710]; SEPHS1 (Y2H) [PMID 16169070, 17145710]; PCDHA4 (Y2H) [PMID 16169070, 17145710]; TMSB4X (Y2H) [PMID 17145710]; SULT1E1 (Y2H) [PMID 16169070, 17145710]; NACA (Y2H) [PMID 16169070, 17145710]; PAFAH1B3 (Y2H) [PMID 16169070, 17145710]
- Interacts with: PAEP (Y2H) [PMID 16169070, 17145710]; NREP (Y2H) [PMID 16169070, 17145710]; ATF3 (Y2H) [PMID 16169070, 17145710]